Automatic matches of the figure's words to Homo sapiens gene names (unchecked): CRP, CD28, SMAD4, FOXP3, SMAD2, SMAD3, CD4

Caption: Smad3 signaling and crosstalk pathways in renal inflammation. Smad3 is a key regulator that diversely regulates renal inflammation by either inhibiting or promoting macrophage and T cell. Red arrows/symbols represent pathogenic or positive regulation pathway, while blue lines/symbols indicate protective or negative regulation pathways.
Paper: Smad3 Signatures in Renal Inflammation and Fibrosis. Wenjing Wu, et al. Int J Biol Sci. 2022;18(7):2795-2806. PMC9066101, F2
Pathway figure: Smad3 Signatures in Renal Inflammation and Fibrosis
